# MEF2D
Organism: Homo sapiens

Complexes listed under this subunit:
- MEF2D x4 [PDB; PDB:8c84, PDB:7x1n]